Reaction: L-Seryl-tRNA(Ser) + UDP-N-acetylmuramoyl-L-alanyl-D-glutamyl-L-lysyl-D-alanyl-D-alanine <-> tRNA(Ser) + UDP-N-acetylmuramoyl-L-alanyl-D-glutamyl-N6-(L-seryl)-L-lysyl-D-alanyl-D-alanine (SABIO-RK)

Lactobacillus viridescens: UDP-N-acetylmuramoylpentapeptide-lysine N6-alanyltransferase (EC 2.3.2.10).
  - L-Seryl-tRNA(Ser) + UDP-N-acetylmuramoyl-L-alanyl-D-glutamyl-L-lysyl-D-alanyl-D-alanine => UDP-N-acetylmuramoyl-L-alanyl-D-glutamyl-N6-(L-seryl)-L-lysyl-D-alanyl-D-alanine + tRNA(Ser); rate law Michaelis-Menten; recombinant; pH 7.5, 25 °C; concentration(UDP-N-acetylmuramoyl-L-alanyl-D-glutamyl-L-lysyl-D-alanyl-D-alanine) 1e-05 to 0.00015 M, concentration(unknown compound) 0.001 to 0.0025 mg/ml, Km(UDP-N-acetylmuramoyl-L-alanyl-D-glutamyl-L-lysyl-D-alanyl-D-alanine) 5.5e-06 ± 7e-07 M, concentration(L-Seryl-tRNA(Ser)) 7.5e-05 M, kcat 0.5333 ± 0.03333 s^-1
Lactobacillus viridescens: UDP-N-acetylmuramoylpentapeptide-lysine N6-alanyltransferase (EC 2.3.2.10), femX (Q9EY50). Source: Kinetic and mechanistic characterization of recombinant Lactobacillus viridescens FemX (UDP-N-acetylmuramoyl pentapeptide-lysine N6-alanyltransferase) (PMID 12679335).
  - L-Seryl-tRNA(Ser) + UDP-N-acetylmuramoyl-L-alanyl-D-glutamyl-L-lysyl-D-alanyl-D-alanine => UDP-N-acetylmuramoyl-L-alanyl-D-glutamyl-N6-(L-seryl)-L-lysyl-D-alanyl-D-alanine + tRNA(Ser); rate law Michaelis-Menten; recombinant; pH 7.5, 25 °C; kcat 0.5333 ± 0.05 s^-1, Km(L-Seryl-tRNA(Ser)) 7.5e-06 ± 1e-06 M, concentration(unknown compound) 0.001 to 0.0025 mg/ml, concentration(UDP-N-acetylmuramoyl-L-alanyl-D-glutamyl-L-lysyl-D-alanyl-D-alanine) 0.0002 M